DOCOSAPENTAENOYL-ACP (cpd26916) in ModelSEED biochemistry

formula C36H58N3O9PR2S, charge 0; SMILES *[NH2+][C@@H](COP(=O)([O-])OCC(C)(C)[C@@H](O)C(=O)NCCC(=O)NCCSC(=O)CCCCC/C=C\C/C=C\C/C=C\C/C=C\C/C=C\CC)C(*)=O

Synonyms: a docosapentaenoyl [acp]

MetaCyc DOCOSAPENTAENOYL-ACP

Formed in:
- NADH + H+ + DOCOSAPENTAENOYL-2-ENOYL-ACP <=> NAD + DOCOSAPENTAENOYL-ACP (rxn23314, EC 1.3.1.-)
Consumed in:
- H2O + DOCOSAPENTAENOYL-ACP <=> ACP + Docosapentaenoic acid (rxn23315, EC 3.1.2.14)